N2,N4-dibenzylquinazoline-2,4-diamine
Homo sapiens, Comparative Toxicogenomics Database, MeSH C558357

N2,N4-dibenzylquinazoline-2,4-diamine results in increased activity of protein:
- CASP3, CASP7 (PMID 27434122)

N2,N4-dibenzylquinazoline-2,4-diamine results in decreased activity of protein:
- VCP (PMID 24878061)

Effects on cell and tissue processes:
- N2,N4-dibenzylquinazoline-2,4-diamine results in increased activation of cysteine-type endopeptidase activity involved in apoptotic process, in Lung, Cell Line, Tumor (PMID 27434122)
- N2,N4-dibenzylquinazoline-2,4-diamine results in increased negative regulation of cell migration, in Lung, Cell Line, Tumor (PMID 27434122)
- N2,N4-dibenzylquinazoline-2,4-diamine results in increased negative regulation of cell population proliferation, in Lung, Cell Line, Tumor (PMID 27434122)
